Pathway: L-arginine biosynthesis
Organism: Caldicellulosiruptor saccharolyticus (strain ATCC 43494 / DSM 8903 / Tp8T 6331)

Class: Amino-acid biosynthesis

Regulator: Arginine repressor, gene argR (Csac_1897), UniProt A4XKP7
  Location: Cytoplasm
  Function: Regulates arginine biosynthesis genes.

Sub-pathway: L-arginine from L-ornithine and carbamoyl phosphate
Step 1 of 3: Ornithine carbamoyltransferase, gene argF (Csac_2229), UniProt A4XLM2, EC 2.1.3.3
  carbamoyl phosphate + L-ornithine = L-citrulline + phosphate + H(+) [RHEA:19513]
  Location: Cytoplasm
  Function: Reversibly catalyzes the transfer of the carbamoyl group from carbamoyl phosphate (CP) to the N(epsilon) atom of ornithine (ORN) to produce L-citrulline.
  Evidence for the pathway: by sequence model
Step 2 of 3: Argininosuccinate synthase, gene argG (Csac_1814), UniProt A4XKG4, EC 6.3.4.5
  L-citrulline + L-aspartate + ATP = 2-(N(omega)-L-arginino)succinate + AMP + diphosphate + H(+) [RHEA:10932]
  Location: Cytoplasm
  Evidence for the pathway: by sequence model
Step 3 of 3: Argininosuccinate lyase, gene argH (Csac_1813), UniProt A4XKG3, EC 4.3.2.1
  2-(N(omega)-L-arginino)succinate = fumarate + L-arginine [RHEA:24020]
  Location: Cytoplasm
  Evidence for the pathway: by sequence model

Sub-pathway: N(2)-acetyl-L-ornithine from L-glutamate
Step 2 of 4: Acetylglutamate kinase, gene argB (Csac_1530), UniProt A4XJN8, EC 2.7.2.8
  N-acetyl-L-glutamate + ATP = N-acetyl-L-glutamyl 5-phosphate + ADP [RHEA:14629]
  Location: Cytoplasm
  Evidence for the pathway: by sequence model
Step 3 of 4: N-acetyl-gamma-glutamyl-phosphate reductase, gene argC (Csac_1531), UniProt A4XJN9, EC 1.2.1.38
  N-acetyl-L-glutamate 5-semialdehyde + phosphate + NADP(+) = N-acetyl-L-glutamyl 5-phosphate + NADPH + H(+) [RHEA:21588]
  Location: Cytoplasm
  Evidence for the pathway: by sequence model
